Ccna2-Cdk2 complex
Mus musculus, CORUM

Synonyms: CyclinA2-Cdk2 complex
Functions: cell cycle; cellular response to DNA damage stimulus
Purification: coimmunoprecipitation
Reference: PMID 9371520

Subunits (2):
- Ccna2 (cyclin A2): Cyclin-A2
- Cdk2 (cyclin dependent kinase 2): Cyclin-dependent kinase 2
